MNXR184421: dammarenediol 12-hydroxylase

Reaction: dammarenediol-II (MNXM4560) + Reduced flavin (MNXM728242) + O2 (MNXM735438) = (20S)-protopanaxadiol (MNXM727267) + Flavin (MNXM729101) + H2O (WATER)
Not balanced or not checked.
Compounds:
- dammarenediol-II (MNXM4560; chebi:62416), C30H52O2, charge 0, SMILES CC(C)=CCC[C@](C)(O)[C@H]1CC[C@]2(C)[C@@H]1CC[C@@H]1[C@@]3(C)CC[C@H](O)C(C)(C)[C@@H]3CC[C@]12C
- Reduced flavin (MNXM728242; seedM:cpd21035), C12H11N4O2*, charge 0, SMILES [*]N1C2=CC(C)=C(C)C=C2NC2C(=O)NC(=O)N=C21
- O2 (MNXM735438; chebi:15379), O2, charge 0, SMILES O=O
- (20S)-protopanaxadiol (MNXM727267; chebi:75950), C30H52O3, charge 0, SMILES CC(C)=CCC[C@](C)(O)[C@H]1CC[C@]2(C)[C@@H]1[C@H](O)C[C@@H]1[C@@]3(C)CC[C@H](O)C(C)(C)[C@@H]3CC[C@]12C
- Flavin (MNXM729101; seedM:cpd11630), C12H9N4O2*, charge 0, SMILES [*]N1C2=CC(C)=C(C)C=C2N=C2C(=O)NC(=O)N=C21
- H2O (WATER; mnx:WATER), H2O, charge 0, SMILES [H]O[H]
EC numbers: 1.14.14.120 (dammarenediol 12-hydroxylase)

The same reaction in each source database:
- ModelSEED rxn42103: O2 + Reduced flavin + Dammarenediol II = H2O + H+ + Flavin + Protopanaxadiol
